Relations of Homo sapiens BCAT1 in Comparative Toxicogenomics Database, through Pathway Commons
This database curates links between chemicals and genes. Its gene-to-gene pairs are inferred by rule, often only because both genes are linked to the same chemical, so the cited papers may not show a direct effect.

BCAT1 has its expression controlled by TP53 [PMID 15016801].
BCAT1 has its state changed by OGA.
BCAT1 is affected by (-)-demecolcine [PMID 23649840]; 17beta-estradiol [PMID 15289156, 20660070, 20823114, 23019147]; 2,3,7,8-tetrachlorodibenzodioxine [PMID 20106945, 21632981]; 2,3-dimethoxynaphthalene-1,4-dione [PMID 17547211]; 5-azacytidine [PMID 20823114]; 5-fluorouracil; 8-Br-cAMP [PMID 22079614]; Aflatoxin B2 alpha [PMID 30157460]; Bisphenol B [PMID 34186270]; N(alpha)-methyl-L-tryptophan [PMID 31054353]; N-methyl-4-phenylpyridinium [PMID 24810058]; T-2 toxin [PMID 34581912]; Vincristine [PMID 23649840]; aflatoxin B1 [PMID 20106945, 21632981, 21641981, 27153756, 30157460]; aflatoxin M1 [PMID 30928695]; all-trans-retinoic acid [PMID 15498508, 21934132, 23724009, 33167477]; aristolochic acid A [PMID 33212167]; arsenite(3-) [PMID 23974009]; atrazine [PMID 22378314, 25929836, 31315571]; benzo[a]pyrene [PMID 20064835, 20106945, 21632981, 22228805, 27901495, 30157460 and 1 more]; benzo[a]pyrene diol epoxide I [PMID 26238291]; benzo[e]pyrene [PMID 30157460]; beta-naphthoflavone [PMID 32858204]; bisphenol A [PMID 31601247, 32387340, 37567409]; bisphenol F [PMID 34186270].
BCAT1 is affected by bucladesine [PMID 20823114]; cadmium atom [PMID 21120746]; cadmium dichloride [PMID 24527689, 25596134]; carbamazepine [PMID 25979313]; chloroacetaldehyde [PMID 25596134]; cisplatin [PMID 22023808, 25596134, 27392435, 27594783]; clodronic acid [PMID 25596134]; cobalt dichloride [PMID 19320972]; copper(II) sulfate [PMID 19549813]; cyclosporin A [PMID 20106945, 21632981, 22147139, 23558518, 25562108, 25596134 and 1 more]; deguelin [PMID 33512557]; dioxygen [PMID 25596134]; doxorubicin [PMID 29803840]; enzyme inhibitor [PMID 23301498]; ethyl methanesulfonate [PMID 23649840]; fenofibrate [PMID 25596134]; formaldehyde [PMID 23649840, 27664576]; fulvestrant [PMID 31601247]; hydrogen peroxide [PMID 34581912]; ifosfamide [PMID 25596134]; medroxyprogesterone acetate [PMID 20823114]; methapyrilene [PMID 30157460]; methyl methanesulfonate [PMID 23649840]; nickel atom [PMID 25583101]; paracetamol [PMID 18544908, 21420995].
BCAT1 is affected by potassium chromate [PMID 22714537]; progesterone [PMID 20660070]; quercetin [PMID 21632981]; silicon dioxide [PMID 25895662]; sodium arsenite [PMID 29361514, 34032870]; sunitinib [PMID 31533062]; tamibarotene [PMID 15498508]; temozolomide [PMID 31758290]; thapsigargin [PMID 22378314, 29453283]; tunicamycin [PMID 22378314, 29453283]; urethane [PMID 28818685]; valproic acid [PMID 21427059, 23179753, 27188386].